Type: protein
Organism: Homo sapiens

Curated causal relations that act on it:
- C3 (Complement C3) up-regulates the activity of [this protein] by binding; regulator modified by cleavage:Arg671;Arg748.
  Evidence (PMID 8765043; Homo sapiens; complement C3a fragment: PRO_0000005910): A cDNA clone encoding the human C3a anaphylatoxin receptor (C3aR) was isolated from a pcDNAI/Amp expression library prepared from U-937 cells The cDNA clone contained an insert of 4.3 kbp and was able to confer to transfected human HEK-293 cells the capacity to bind specifically iodinated human C3a.
- GRK2 (G protein-coupled receptor kinase 2) down-regulates the activity of [this protein] by phosphorylation.
  Evidence (PMID 21799898; Homo sapiens): These findings indicated that agonist-induced C3aR phosphorylation by GRK2 promotes C3aR desensitization.
- GRK3 (G protein-coupled receptor kinase 3) down-regulates the activity of [this protein] by phosphorylation.
  Evidence (PMID 21799898; Homo sapiens): These findings suggest that in agonist-stimulated mast cells GRK2 and GRK3 may phosphorylate C3aR at the same or distinct sites to promote receptor desensitization.

Regulated entity: C3AR1
Identifier: Q16581
Protein name: C3a anaphylatoxin chemotactic receptor